Kinetic measurements of one enzymatic reaction
Methylobacterium extorquens: With other acceptors (EC 1.1.99), exaF (C5AXV8). Source: Pyrroloquinoline Quinone Ethanol Dehydrogenase in Methylobacterium extorquens AM1 Extends Lanthanide-Dependent Metabolism to Multicarbon Substrates (PMID 27573017).
  - forward direction; cofactor La3+; rate law Michaelis-Menten; pH 9, 30 °C; concentration(PQQ) 0.01 M, concentration(Acetaldehyde) 0 to 0.003 M, Km(Acetaldehyde) 0.000285 M, Vmax 4.5e-05 katal g^-1, kcat/Km(Acetaldehyde) 2e+04 M^-1 s^-1, concentration(unknown compound) 0.0035 to 0.03 mg/ml, concentration(La3+) 0.0001 M
Pseudomonas putida: alcohol dehydrogenase (cytochrome c) (EC 1.1.2.8), pedH (Q88JH0). Source: Functional Role of Lanthanides in Enzymatic Activity and Transcriptional Regulation of Pyrroloquinoline Quinone-Dependent Alcohol Dehydrogenases in Pseudomonas putida KT2440 (PMID 28655819).
  - forward direction; cofactor Pr3+; rate law Michaelis-Menten; recombinant; pH 8, 30 °C; Km(Acetaldehyde) 0.002261 ± 0.000457 M, concentration(unknown compound) 0.0025 to 0.02 mg/ml, concentration(Pr3+) 1e-06 M, Vmax 0.00014 ± 8.334e-06 katal g^-1, kcat/Km(Acetaldehyde) 4100 ± 800 M^-1 s^-1, concentration(PQQ) 1e-06 M, concentration(Acetaldehyde) 0 to 0.02 M
Pseudomonas putida: alcohol dehydrogenase (cytochrome c) (EC 1.1.2.8), pedE (Q88JH5). Source: Functional Role of Lanthanides in Enzymatic Activity and Transcriptional Regulation of Pyrroloquinoline Quinone-Dependent Alcohol Dehydrogenases in Pseudomonas putida KT2440 (PMID 28655819).
  - forward direction; cofactor Ca2+; rate law Michaelis-Menten; recombinant; pH 8, 30 °C; Km(Acetaldehyde) 0.000899 ± 0.000115 M, concentration(Ca2+) 0.001 M, concentration(unknown compound) 0.0025 to 0.02 mg/ml, concentration(Acetaldehyde) 0 to 0.02 M, concentration(PQQ) 5e-05 M, kcat/Km(Acetaldehyde) 7000 ± 1200 M^-1 s^-1, Vmax 9.334e-05 ± 3.333e-06 katal g^-1

Reaction: H2O + Acetaldehyde + PQQ <-> Acetate + PQQH2 (SABIO-RK)